Pathway: L-threonine degradation via oxydo-reductase pathway
Organism: Shigella flexneri

Class: Amino-acid degradation

Sub-pathway: glycine from L-threonine
Step 1 of 2: L-threonine 3-dehydrogenase, gene tdh (SF3656), UniProt P59409, EC 1.1.1.103
  L-threonine + NAD(+) = (2S)-2-amino-3-oxobutanoate + NADH + H(+) [RHEA:13161]
  Cofactors: Zn(2+)
  Location: Cytoplasm
  Function: Catalyzes the NAD(+)-dependent oxidation of L-threonine to 2-amino-3-ketobutyrate.
  Evidence for the pathway: by sequence model
Step 2 of 2: 2-amino-3-ketobutyrate coenzyme A ligase, gene kbl (SF3657), UniProt P0AB79, EC 2.3.1.29
  glycine + acetyl-CoA = (2S)-2-amino-3-oxobutanoate + CoA [RHEA:20736]
  Cofactors: pyridoxal 5'-phosphate
  Evidence for the pathway: by sequence model
